# (R)-1-Aminopropan-2-ol
KEGG compound C03194
Also called: (R)-1-Amino-2-propanol

Properties:
Formula: C3H9NO
Exact mass: 75.0684
Mol weight: 75.11

Reactions:
(R)-1-Aminopropan-2-ol + NAD+ <=> Aminoacetone + NADH + H+ (R03759, EC 1.1.1.75)
Adenosyl cobyrinate hexaamide + (R)-1-Aminopropan-2-ol <=> Adenosyl cobinamide + H2O (R05226, EC 3.5.1.90)
ATP + Adenosyl cobyrinate hexaamide + (R)-1-Aminopropan-2-ol <=> ADP + Orthophosphate + Adenosyl cobinamide (R07302, EC 6.3.1.10)

Pathways:
Glycine, serine and threonine metabolism (map00260)
Porphyrin metabolism (map00860)
Metabolic pathways (map01100)

Classification:
Compounds with biological roles > Peptides > Amines > Biogenic amines

Cross-references:
CAS: 2799-16-8
PubChem: 6071
ChEBI: 15675
PDB-CCD: FOP[PDBj] J3K[PDBj]
J-GLOBAL: J9.255J
